Relations of Homo sapiens H3P4 in Comparative Toxicogenomics Database, through Pathway Commons

H3P4 is affected by aristolochic acid A [PMID 33212167].